Activation of BIM and translocation to mitochondria

Organism: Homo sapiens
Source: Reactome R-HSA-111446; GO: positive regulation of protein localization to mitochondrion (GO:1903749)

Part of: Activation of BH3-only proteins

BIM acts as a sentinel to check the integrity of the cytoskeleton. It exists as two variant proteins: BIM-EL and BIM-L. In healthy cells, these two isoforms are sequestered to the dynein motor complex on microtubules via the dynein light chain DLC1. JNK or MAPK8 releases BIM in response to UV irradiation by phosphorylation.
Evidence (PubMed): 14764673, 14634621

Steps in order:

Step 1. MAPK8 phosphorylates BCL2L11
MAPK8 (JNK) phosphorylates BCL2L11 (BIM) on a DLC-binding motif (DKSTQTP), involved in dynein (DYNLL2 i.e. DLC1) binding and sequestration of BCL2L11 (BIM) to the cytoskeleton. Phosphorylated BCL2L11 dissociates from dynein. Three sites in BCL2L11 match the JNK consensus: S44, T56 and S58 in BCL2L11 isoform BimL (these residues correspond to S104, T116 and S118 in BCL2L11 isoform BimEL), and all sites appear to be phosphorylated by MAPK8 (JNK) both in vitro and in vivo (Lei and Davis 2003).
BCL2L11:DYNLL1:microtubules [plasma membrane] + ATP [cytosol] => ADP [cytosol] + p-BCL2L11 [cytosol] + DYNLL1:microtubules [plasma membrane]
Enzyme or catalyst: MAPK8 [cytosol], protein serine/threonine kinase activity (EC 2.7.11.-)
Where:
  BCL2L11:DYNLL1:microtubules = complex of BCL2L11, DYNLL1, microtubules
  p-BCL2L11: with phosphorylated residue
  DYNLL1:microtubules = complex of DYNLL1, microtubules
Evidence (PubMed): 12591950
Next: step 2

Step 2. Translocation of BIM to mitochondria
Once BCL2L11 (BIM) dissociates from the cytoskeleton, it translocates to the outer mitochondrial membrane where it associates with BCL2 (Puthalakath et al. 1999).
p-BCL2L11 [cytosol] => p-BCL2L11 [mitochondrial outer membrane]
Evidence (PubMed): 10198631
Leads on, in another pathway, to: BH3 only proteins associate with and inactivate anti-apoptotic BCL-XL (in BH3-only proteins associate with and inactivate anti-apoptotic BCL-2 members); BH3-only proteins associate with and inactivate anti-apoptotic BCL-2 (in BH3-only proteins associate with and inactivate anti-apoptotic BCL-2 members)

Members (3): BCL2L11, DYNLL1, MAPK8